tryptophan 5-halogenase
Rhea reaction RHEA:55896

Enzyme classification: EC 1.14.19.58, tryptophan 5-halogenase
Equation: L-tryptophan + FADH2 + chloride + O2 = 5-chloro-L-tryptophan + FAD + 2 H2O
Left side:
- L-tryptophan [L-tryptophan zwitterion]: CHEBI:57912; formula C11H12N2O2, charge 0; SMILES [NH3+][C@@H](Cc1c[nH]c2ccccc12)C(=O)[O-]
- FADH2 [FADH2(2−)]: CHEBI:58307; formula C27H33N9O15P2, charge -2; SMILES Cc1cc2c(cc1C)N(C[C@H](O)[C@H](O)[C@H](O)COP(=O)([O-])OP(=O)([O-])OC[C@H]1O[C@@H](n3cnc4c(N)ncnc43)[C@H](O)[C@@H]1O)c1[nH]c(=O)[nH]c(=O)c1N2
- chloride: CHEBI:17996; formula Cl, charge -1; SMILES [Cl-]
- O2 [dioxygen]: CHEBI:15379; formula O2, charge 0; SMILES O=O
Right side:
- 5-chloro-L-tryptophan [5-chloro-L-tryptophan zwitterion]: CHEBI:139332; formula C11H11ClN2O2, charge 0; SMILES [NH3+][C@@H](Cc1c[nH]c2ccc(Cl)cc12)C(=O)[O-]
- FAD [FAD(3−)]: CHEBI:57692; formula C27H30N9O15P2, charge -3; SMILES Cc1cc2nc3c(=O)[n-]c(=O)nc-3n(C[C@H](O)[C@H](O)[C@H](O)COP(=O)([O-])OP(=O)([O-])OC[C@H]3O[C@@H](n4cnc5c(N)ncnc54)[C@H](O)[C@@H]3O)c2cc1C
- 2 x H2O [water]: CHEBI:15377; formula H2O, charge 0; SMILES O
Reaction SMILES (left to right): [NH3+][C@@H](CC1=CNC2=C1C=CC=C2)C(=O)[O-].CC1=CC2=C(C=C1C)N(C[C@H](O)[C@H](O)[C@H](O)COP(=O)([O-])OP(=O)([O-])OC[C@H]1O[C@@H](N3C=NC4=C3N=CN=C4N)[C@H](O)[C@@H]1O)C1=C(N2)C(=O)NC(=O)N1.[Cl-].O=O>>[NH3+][C@@H](CC1=CNC2=C1C=C(Cl)C=C2)C(=O)[O-].CC1=CC2=C(C=C1C)N(C[C@H](O)[C@H](O)[C@H](O)COP(=O)([O-])OP(=O)([O-])OC[C@H]1O[C@@H](N3C=NC4=C3N=CN=C4N)[C@H](O)[C@@H]1O)C1=NC(=O)[N-]C(=O)C1=N2.[H]O[H].[H]O[H]
Status: approved, chemically balanced.
Cross-references: MetaCyc RXN-11104; KEGG R12031

Enzymes curated in Swiss-Prot (1 proteins, 1 organisms):
- Streptomyces rugosporus: pyrH, Tryptophan 5-halogenase PyrH (A4D0H5; physiological direction left-to-right; experimental; PMID:15850981, PMID:33465708)

Literature: PMID:15850981, PMID:19501593
